# mmu-miR-292a-3p

Organism: Mus musculus
Source: DIANA-TarBase

Targets supported by HITS-CLIP (2):
Eps15 Naa50
